EMC6 subunit of EMC complex involved in protein folding in ER
GO-CAM causal activity model. Organism: Saccharomyces cerevisiae S288C.
Gene products: EMC6

Activities:
1. activity of EMC6 [GO_REF:0000015]
   occurs in: EMC complex [PMID 19325107]
   part of: protein folding in endoplasmic reticulum [PMID 19325107]